EC 1.10.3.11: ubiquinol oxidase (non-electrogenic) (BRENDA) (part 2 of 3)
Reaction: 2 ubiquinol +

Crichton, P.; Albury, M.; Affourtit, C.; Moore, A. Mutagenesis of the Sauromatum guttatum alternative oxidase reveals features important for oxygen binding and catalysis (2010), Biochim. Biophys. Acta, 1797, 732-737.
Organisms: Sauromatum venosum
Protein: AOX1 (P22185)
Natural substrates and products: 2 ubiquinol + O2 -> 2 ubiquinone + 2 H2O
Inhibitors (-): octyl gallate; sialic acid
IC50: 0.00007 mM for octyl gallate (mutant Y299F, pH and temperature not specified in the publication); 0.00008 mM for octyl gallate (mutants C172A and T179A, pH and temperature not specified in the publication); 0.00009 mM for octyl gallate (wild-type enzyme, pH and temperature not specified in the publication); 0.0001 mM for octyl gallate (mutant Y253F, pH and temperature not specified in the publication); 0.012 mM for sialic acid (mutant T179A, pH and temperature not specified in the publication); 0.016 mM for sialic acid (wild-type enzyme, pH and temperature not specified in the publication); 0.018 mM for sialic acid (mutant Y299F, pH and temperature not specified in the publication); 0.019 mM for sialic acid (mutant C172A, pH and temperature not specified in the publication); 0.02 mM for sialic acid (mutant Y253F, pH and temperature not specified in the publication)
KM: 0.0046 mM for O2 (mutant T179A, pH and temperature not specified in the publication); 0.0092 mM for O2 (mutant C172A, pH and temperature not specified in the publication); 0.017 mM for O2 (mutant Y299F, pH and temperature not specified in the publication); 0.018 mM for O2 (wild-type enzyme, pH and temperature not specified in the publication); 0.0205 mM for O2 (mutant Y253F, pH and temperature not specified in the publication)
Function: evolution (the enzyme is found in mitochondria of all higher plants studied to date); physiological function (the alternative oxidase (AOX) is a non-protonmotive ubiquinol oxidase)
Localisation: mitochondrion
Variants: C172A (site-directed mutagenesis, the mutant shows reduced activity and oxygen affinity compared to the wild-type enzyme); T179A (site-directed mutagenesis, the mutant shows reduced activity and oxygen affinity compared to the wild-type enzyme); W206F (site-directed mutagenesis, inactive mutant); W206Y (site-directed mutagenesis, inactive mutant); Y253F (site-directed mutagenesis, the mutant shows reduced activity compared to the wild-type enzyme); Y299F (site-directed mutagenesis, the mutant shows reduced activity compared to the wild-type enzyme)
Cloning: expression of wild-type and mutant enzymes in Schizosaccharomyces pombe strain Sp.011, subcloning in Escherichia coli strains JM101 and 110
Names used: alternative oxidase; AOX

Miura, H.; Mogi, T.; Ano, Y.; Migita, C.T.; Matsutani, M.; Yakushi, T.; Kita, K.; Matsushita, K. Cyanide-insensitive quinol oxidase (CIO) from Gluconobacter oxydans is a unique terminal oxidase subfamily of cytochrome bd (2013), J. Biochem., 153, 535-545.
Organisms: Gluconobacter oxydans, Gluconobacter oxydans NBRC 3172
Protein: subunit I, CioA; genes cioA and cioB encoding subunits I and II [Gluconobacter oxydans, Gluconobacter oxydans NBRC 3172]
Reaction and mechanism: 2 ubiquinol + O2 = 2 ubiquinone + 2 H2O (modified ping-pong bi-bi mechanism) [Gluconobacter oxydans]
Natural substrates and products: 2 ubiquinol-1 + O2 -> 2 ubiquinone-1 + 2 H2O [Gluconobacter oxydans, Gluconobacter oxydans NBRC 3172]; 2 ubiquinol-10 + O2 -> 2 ubiquinone-10 + 2 H2O [Gluconobacter oxydans, Gluconobacter oxydans NBRC 3172]; 2 ubiquinol-2 + O2 -> 2 ubiquinone-2 + 2 H2O [Gluconobacter oxydans, Gluconobacter oxydans NBRC 3172]
Cofactors: heme (the enzyme contains reduced hemes b and of oxygenated and ferric heme d, differing from cytochrome bd. Heme d serves as the ligand-binding site of CIO) [Gluconobacter oxydans]
Metals and ions: Fe2+ (heme iron, 3.1 Fe2+ per enzyme molecule) [Gluconobacter oxydans]; the enzyme contains no copper [Gluconobacter oxydans]
Inhibitors (-): azide [Gluconobacter oxydans]; CIO activity is much more resistant to cyanide, compared with Escherichia coli cytochrome bd, but sensitive to azide [Gluconobacter oxydans]; ubiquinol-1 (substrate inhibition) [Gluconobacter oxydans]; ubiquinol-2 (substrate inhibition) [Gluconobacter oxydans]; ubiquinone-1 (product inhibition, an excess amount of ubiquinol-2 is unable to suppress product inhibition with ubiquinone-1 therefore, the inhibition mode may not be competitive) [Gluconobacter oxydans]; ubiquinone-2 (product inhibition) [Gluconobacter oxydans]
IC50: 0.82 mM for azide (pH 6.5, 25°C) [Gluconobacter oxydans]
KM: Michaelis-Menten kinetics, overview [Gluconobacter oxydans]; 0.0729 mM for ubiquinol-1 (pH 6.5, 35°C) [Gluconobacter oxydans]
Function: evolution (the enzyme is a member of the subfamily of cytochrome bd present in bacterial respiratory chain, phylogenetic analysis) [Gluconobacter oxydans]; the purified CIO shows an extraordinary high ubiquinol-1 oxidase activity. The enzyme shows a modified ping-pong bi-bi mechanism [Gluconobacter oxydans]; physiological function (ubiquinol-10 molecules are reoxidized by cytochrome bo3 and CIO, terminal oxidases of the respiratory chain. In the Gluconobacter oxydans respiratory chain, CIO may have a physiological role in compensation for lower activity of cytochrome bo3 under low growth pH to maintain rapid substrate oxidation) [Gluconobacter oxydans]
Localisation: membrane (outer surface of the cytoplasmic membrane) [Gluconobacter oxydans]
Subunits: x * 53000 + x * 30000, SDS-PAGE [Gluconobacter oxydans]
Molecular weight: 30000 Da (x * 53000 + x * 30000, SDS-PAGE) [Gluconobacter oxydans]; 53000 Da (x * 53000 + x * 30000, SDS-PAGE) [Gluconobacter oxydans]
pH optimum: 5-6 [Gluconobacter oxydans]
Temperature optimum: 25 °C (assay at) [Gluconobacter oxydans]
Cloning: genes cioA and cioB encoding subunits I and II, phylogenetic analysis [Gluconobacter oxydans]
Purification: native enzyme from membranes by detergent solubilization, anion exchange and hydroxyapatite chromatography [Gluconobacter oxydans]
Names used: CIO [Gluconobacter oxydans]; cyanide-insensitive quinol oxidase [Gluconobacter oxydans]; cyanide-insensitive terminal quinol oxidase [Gluconobacter oxydans]

Gao, Y.; Meyer, B.; Sokolova, L.; Zwicker, K.; Karas, M.; Brutschy, B.; Peng, G.; Michel, H. Heme-copper terminal oxidase using both cytochrome c and ubiquinol as electron donors (2012), Proc. Natl. Acad. Sci. USA, 109, 3275-3280.
Organisms: Aquifex aeolicus
Protein: coxB2 (G5DGC8) (subunit II, Coxb2)
Natural substrates and products: 2 ubiquinol + O2 -> 2 ubiquinone + 2 H2O
Substrates and products: the enzyme is able to oxidize both reduced cytochrome c and ubiquinol
Cofactors: heme b; heme c; pyridine hemochromes of extracted hemes
Metals and ions: Cu2+ (heme-copper terminal oxidase); Fe2+ (heme-copper terminal oxidase)
Inhibitors (-): cyanide
Function: evolution (the cytochrome ba3 oxidase belongs to the family B of the heme-copper containing terminal oxidases, heme-copper oxidases use either c-type cytochromes or quinols as electron donors); the enzyme can be reduced by ubiquinol, but it alone can also be reduced by decylubiquinol and N,N,N',N'-tetramethyl-4-phenylenediamine/ascorbate in the presence of cyanide
Localisation: membrane
Subunits: subunit composition and structures, overview. No cytochrome bc1 complex subunit; trimer (1 * 63900, subunit I CoxA2, + 1 * 16800, subunit II CoxB2, + 1 * 5200, subunit IIa, about, mass spectrometry)
Molecular weight: 5200 Da (1 * 63900, subunit I CoxA2, + 1 * 16800, subunit II CoxB2, + 1 * 5200, subunit IIa, about, mass spectrometry); 16800 Da (1 * 63900, subunit I CoxA2, + 1 * 16800, subunit II CoxB2, + 1 * 5200, subunit IIa, about, mass spectrometry); 63900 Da (1 * 63900, subunit I CoxA2, + 1 * 16800, subunit II CoxB2, + 1 * 5200, subunit IIa, about, mass spectrometry)
pI: 6.4 (band 1, isoelectric focusing); 7 (band 2, isoelectric focusing)
Purification: native enzyme from membranes by anion exchange chromatography and gel filtration
Names used: Cox2; cytochrome ba3 oxidase; heme-copper terminal oxidase

Shiba, T.; Kido, Y.; Sakamoto, K.; Inaoka, D.K.; Tsuge, C.; Tatsumi, R.; Takahashi, G.; Balogun, E.O.; Nara, T.; Aoki, T.; Honma, T.; Tanaka, A.; Inoue, M.; Matsuoka, S.; Saimoto, H.; Moore, A.L.; Harada, S.; Kita, K. Structure of the trypanosome cyanide-insensitive alternative oxidase (2013), Proc. Natl. Acad. Sci. USA, 110, 4580-4585.
Organisms: Trypanosoma brucei
Protein: AOX (Q26710)
Natural substrates and products: 2 ubiquinol + O2 -> 2 ubiquinone + 2 H2O
Substrates and products: 2 ubiquinol + O2 -> 2 ubiquinone + 2 H2O (ubiquinol binding model, overview. During the sequential electron reduction process, following the activation of oxygen, free radicals are generated on a tightly bound ubiquinol and Tyr220)
Metals and ions: Fe2+ (the enzyme is a diiron carboxylate protein, the nonheme diiron carboxylate active site is buried within a four-helix bundle. The structure of the diiron active site was refined as an oxidized Fe(III)-Fe(III) form with a single hydroxo-bridge)
Inhibitors (-): 5-chloro-3-[(2E)-3,7-dimethylocta-2,6-dienyl]-2,4-dihydroxy-6-methylbenzaldehyde (an ascofuranone derivative); 5-chloro-3-[(2E,6E)-8-hydroxy-3,7-dimethylnona-2,6-dienyl]-2,4-dihydroxy-6-methylbenzaldehyde (an ascofuranone derivative); ascofuranone (an antibiotic); inhibitor binding induces the ligation of a histidine residue in the active site, inhibitor binding site and structures, overview
IC50: 0.00000048 mM for 5-chloro-3-[(2E,6E)-8-hydroxy-3,7-dimethylnona-2,6-dienyl]-2,4-dihydroxy-6-methylbenzaldehyde (pH and temperature not specified in the publication)
Function: putative ubiquinol binding cavities, overview. The nonheme diiron carboxylate active site is buried within a four-helix bundle. The active site is ligated solely by four glutamate residues in its oxidized inhibitor-free state. Highly conserved Tyr220 iswithin 4 A of the active site and is critical for catalytic activity. The enzyme is a homodimer with two hydrophobic cavities per monomer. Both cavities bind ubiquinol and along with Tyr220 are required for the catalytic cycle for O2 reduction, but also inhibitors bind to one cavity and Tyr220, respectively. A second cavity interacts with the inhibitor-binding cavity at the diiron center. The active site, which is located in a hydrophobic environment deep inside the enzyme molecule, is composed of the diiron center and four glutamate (E123, E162, E213, and E266) and two histidine residues (H165 and H269), all of which are completely conserved; physiological function (AOX is a diiron carboxylate protein that catalyzes the four-electron reduction of dioxygen to water by ubiquinol. AOX plays a critical role in the survival of the parasite in its bloodstream form)
Variants: A216L (site-directed mutagenesis, the mutation results in almost complete loss of ubiquinol oxidizing activity); A216N (site-directed mutagenesis, the mutation results in almost complete loss of ubiquinol oxidizing activity); E213A (site-directed mutagenesis, the mutation results in almost complete loss of ubiquinol oxidizing activity); E215A (site-directed mutagenesis, the mutation results in almost complete loss of ubiquinol oxidizing activity); L122A (site-directed mutagenesis, the mutation results in almost complete loss of ubiquinol oxidizing activity); L122N (site-directed mutagenesis, the mutation results in almost complete loss of ubiquinol oxidizing activity); R118A (site-directed mutagenesis, the mutation results in almost complete loss of ubiquinol oxidizing activity); R118Q (site-directed mutagenesis, the mutation results in almost complete loss of ubiquinol oxidizing activity); T219V (site-directed mutagenesis, the mutation results in almost complete loss of ubiquinol oxidizing activity); Y220F (site-directed mutagenesis, the mutation results in almost complete loss of ubiquinol oxidizing activity); Y246A (site-directed mutagenesis, the mutant shows reduced activity compared to the wild-type enzyme)
Subunits: homodimer (with two hydrophobic cavities per monomer. Both cavities bind ubiquinol and along with Tyr220 are required for the catalytic cycle for O2 reduction, but also inhibitors bind to one cavity and Tyr220, respectively. A second cavity interacts with the inhibitor-bindingcavity at the diiron center)
Crystal structure: trypanosomal alternative oxidase in the absence and presence of ascofuranone and ascofuranone derivative 5-chloro-3-[(2E,6E)-8-hydroxy-3,7-dimethylnona-2,6-dienyl]-2,4-dihydroxy-6-methylbenzaldehyde, the reservoir solution contains using 28-34% w/v PEG 400, 100 mM imidazole buffer (pH 7.4), and 500 mM potassium formate, X-ray diffraction structure determination and analysis, single-wavelength anomalous dispersion method, anomalous scattering effects caused by Fe measured to 3.2 A resolution
Names used: AOX; cyanide-insensitive alternative oxidase; TAO; trypanosomal alternative oxidase

Vishwakarma, A.; Dalal, A.; Tetali, S.D.; Kirti, P.B.; Padmasree, K. Genetic engineering of AtAOX1a in Saccharomyces cerevisiae prevents oxidative damage and maintains redox homeostasis (2016), FEBS Open Bio, 6, 135-146 .
Organisms: Arabidopsis thaliana
Natural substrates and products: ubiquinol + O2 -> ubiquinone + H2O
Inhibitors (-): not inhibited by cyanide; Salicylhydroxamic acid
Function: physiological function (the expression of AOX1a in Saccharomyces cerevisiae enhances its respiratory tolerance which, in turn, maintains cellular redox homeostasis and protects from oxidative damage)
Subunits: x * 36000, SDS-PAGE
Cloning: expressed in Escherichia coli BL21(DE3)pLysS cells and Saccharomyces cerevisiae strain INVSc1
Names used: alternative oxidase 1a; AOX1a

Zhang, B.; Zhu, D.; Wang, G.; Peng, G. Characterization of the AOX gene and cyanide-resistant respiration in Pyropia haitanensis (Rhodophyta) (2014), J. Appl. Phycol., 26, 2425-2433 .
Organisms: Neoporphyra haitanensis
Source tissue: thallus (highest enzyme expression is in filamentous thalli and is about 10times the expression in the foliose thallus)
Subunits: x * 50470, calculated from amino acid sequence
pI: 9.8 (calculated from amino acid sequence)
Cloning: expressed in Escherichia coli DH5alpha cells
Names used: alternative oxidase; AOX

Jian, W.; Zhang, D.W.; Zhu, F.; Wang, S.X.; Pu, X.J.; Deng, X.G.; Luo, S.S.; Lin, H.H. Alternative oxidase pathway is involved in the exogenous SNP-elevated tolerance of Medicago truncatula to salt stress (2016), J. Plant Physiol., 193, 79-87 .
Organisms: Medicago truncatula
Protein: ecotype R108
Natural substrates and products: ubiquinol + O2 -> ubiquinone + H2O
Function: physiological function (the alternative oxidase pathway plays an important role in the sodium nitroprusside-elevated resistance of Medicago to salt stress)
Expression: up-regulated (the expression of alternative oxidase genes is significantly induced by salt stress (200-400 mM NaCl))
Source tissue: leaf
Names used: alternative oxidase; AOX1; AOX2b1

Zhang, D.W.; Yuan, S.; Xu, F.; Zhu, F.; Yuan, M.; Ye, H.X.; Guo, H.Q.; Lv, X.; Yin, Y.; Lin, H.H. Light intensity affects chlorophyll synthesis during greening process by metabolite signal from mitochondrial alternative oxidase in Arabidopsis (2016), Plant Cell Environ., 39, 12-25 .
Organisms: Arabidopsis thaliana
Protein: ecotype Columbia
Function: physiological function (enzyme signaling regulates the greening process)
Localisation: mitochondrion
Source tissue: seedling
Names used: AOX1a; mitochondrial alternative oxidase

Tang, H.; Zhang, D.; Yuan, S.; Zhu, F.; Xu, F.; Fu, F.; Wang, S.; Lin, H. Plastid signals induce alternative oxidase expression to enhance the cold stress tolerance in Arabidopsis thaliana (2014), Plant Growth Regul., 74, 275-283 .
Organisms: Arabidopsis thaliana
Protein: ecotype Col-0
Natural substrates and products: ubiquinol + O2 -> ubiquinone + H2O
Function: metabolism (alternative oxidase is a key enzyme for cyanide-resistant respiration); physiological function (plastid signals enhance plant cold stress tolerance mainly through the induction of the gene AOX1a)
Localisation: plastid
Source tissue: leaf
Names used: alternative oxidase 1a; AOX1a

Zhu, F.; Deng, X.G.; Xu, F.; Jian, W.; Peng, X.J.; Zhu, T.; Xi, D.H.; Lin, H.H. Mitochondrial alternative oxidase is involved in both compatible and incompatible host-virus combinations in Nicotiana benthamiana (2015), Plant Sci., 239, 26-35 .
Organisms: Nicotiana benthamiana
Protein: AOX1a (U5XGW7)
Natural substrates and products: ubiquinol + O2 -> ubiquinone + H2O
Function: physiological function (the enzyme is required for the N gene-mediated resistance to Tobacco mosaic virus)
Expression: up-regulated (the inoculation of Tobacco mosaic virus significantly increases the enzyme transcript and protein levels)
Source tissue: seedling
Names used: alternative oxidase; AOX1a

Sayed, M.A.; Umekawa, Y.; Ito, K. Metabolic interplay between cytosolic phosphoenolpyruvate carboxylase and mitochondrial alternative oxidase in thermogenic skunk cabbage, Symplocarpus renifolius (2016), Plant Signal. Behav., 11, e1247138 .
Organisms: Symplocarpus renifolius
Function: physiological function (the enzyme is central for metabolic heat-production)
Localisation: mitochondrion
Source tissue: floret; petal; pistil; stamen
Names used: AOX; cyanide-insensitive alternative oxidase

Yoshioka, I.; Kobayashi, K.; Kirimura, K. Overexpression of the gene encoding alternative oxidase for enhanced glucose consumption in oxalic acid producing Aspergillus niger expressing oxaloacetate hydrolase gene (2019), J. Biosci. Bioeng., 120, 172-176 .
Organisms: Aspergillus niger
Cloning: strain EAOXOAH-1, generated by overexpression of both aoxA and oahA genes in strain WU-2223L, produces 28 g/L OA during the 7-day cultivation period
Application: synthesis (the AOX gene is an effective tool in metabolic engineering for efficient organic acids production from carbohydrates)
Names used: AOX

Meco-Navas, A.; Ebiloma, G.; Martinguez, A.; Martinez-Benayas, I.; Cueto-Diaz, E.; Alhejely, A.; Balogun, E.; Saito, M.; Matsui, M.; Arai, N.; Shiba, T.; Harada, S.; De Koning, H.; Dardonville, C. SAR of 4-alkoxybenzoic acid inhibitors of the Trypanosome alternative oxidase (2018), ACS Med. Chem. Lett., 9, 923-928 .
Organisms: Trypanosoma brucei brucei
Protein: AOX (Q26710)
Substrates and products: 2 ubiquinol + O2 -> 2 ubiquinone + 2 H2O
Metals and ions: Iron (diiron protein)
Inhibitors (-): 2,6-dihydroxy-4-[[(2E,6E,10E)-12-hydroxy-2,6,10-trimethyldodeca-2,6,10-trien-1-yl]oxy]benzoic acid; 2-fluoro-4-[[(2E,6E)-8-hydroxy-2,6-dimethylocta-2,6-dien-1-yl]oxy]benzoic acid; 2-hydroxy-4-[[(2E,6E)-8-hydroxy-2,6-dimethylocta-2,6-dien-1-yl]oxy]-6-methylbenzoic acid; 2-hydroxy-4-[[(2E,6E)-8-hydroxy-2,6-dimethylocta-2,6-dien-1-yl]oxy]benzoic acid; 4-[(14-bromotetradecyl)oxy]-2-hydroxybenzaldehyde; 4-[[(2E,6E)-8-hydroxy-2,6-dimethylocta-2,6-dien-1-yl]oxy]-2-methylbenzoic acid; ascofuranone; methyl 2-hydroxy-4-[[(2E,6E)-8-hydroxy-2,6-dimethylocta-2,6-dien-1-yl]oxy]benzoate; methyl 4-[(14-bromotetradecyl)oxy]-2-hydroxybenzoate; Salicylhydroxamic acid; [14-(4-carboxy-3-hydroxy-5-methylphenoxy)tetradecyl](triphenyl)phosphanium; [14-(4-formyl-3-hydroxyphenoxy)tetradecyl](triphenyl)phosphanium; [14-[3-fluoro-4-(methoxycarbonyl)phenoxy]tetradecyl](triphenyl)phosphanium; [14-[3-hydroxy-4-(methoxycarbonyl)phenoxy]tetradecyl](triphenyl)phosphanium; [14-[4-(ethoxycarbonyl)-3-hydroxy-5-methylphenoxy]tetradecyl](triphenyl)phosphanium; [14-[4-hydroxy-3-(methoxycarbonyl)phenoxy]tetradecyl](triphenyl)phosphanium
IC50: 0.000002 mM for ascofuranone (pH and temperature not specified in the publication); 0.0000031 mM for 2,6-dihydroxy-4-[[(2E,6E,10E)-12-hydroxy-2,6,10-trimethyldodeca-2,6,10-trien-1-yl]oxy]benzoic acid (37°C, pH not specified in the publication); 0.0000042 mM for [14-(4-carboxy-3-hydroxy-5-methylphenoxy)tetradecyl](triphenyl)phosphanium (37°C, pH not specified in the publication); 0.000012 mM for [14-[4-hydroxy-3-(methoxycarbonyl)phenoxy]tetradecyl](triphenyl)phosphanium (37°C, pH not specified in the publication); 0.000015 mM for [14-[3-hydroxy-4-(methoxycarbonyl)phenoxy]tetradecyl](triphenyl)phosphanium (37°C, pH not specified in the publication); 0.0000176 mM for 4-[(14-bromotetradecyl)oxy]-2-hydroxybenzaldehyde (37°C, pH not specified in the publication); 0.00022 mM for [14-(4-formyl-3-hydroxyphenoxy)tetradecyl](triphenyl)phosphanium (37°C, pH not specified in the publication); 0.00025 mM for [14-[4-(ethoxycarbonyl)-3-hydroxy-5-methylphenoxy]tetradecyl](triphenyl)phosphanium (37°C, pH not specified in the publication); 0.00074 mM for [14-[3-fluoro-4-(methoxycarbonyl)phenoxy]tetradecyl](triphenyl)phosphanium (37°C, pH not specified in the publication); 0.00092 mM for 4-[[(2E,6E)-8-hydroxy-2,6-dimethylocta-2,6-dien-1-yl]oxy]-2-methylbenzoic acid (37°C, pH not specified in the publication); 0.0011 mM for 2-fluoro-4-[[(2E,6E)-8-hydroxy-2,6-dimethylocta-2,6-dien-1-yl]oxy]benzoic acid (37°C, pH not specified in the publication); 0.00169 mM for methyl 2-hydroxy-4-[[(2E,6E)-8-hydroxy-2,6-dimethylocta-2,6-dien-1-yl]oxy]benzoate (37°C, pH not specified in the publication); 0.0021 mM for 2-hydroxy-4-[[(2E,6E)-8-hydroxy-2,6-dimethylocta-2,6-dien-1-yl]oxy]benzoic acid (37°C, pH not specified in the publication); 0.0023 mM for methyl 4-[(14-bromotetradecyl)oxy]-2-hydroxybenzoate (37°C, pH not specified in the publication); 0.0024 mM for 2-hydroxy-4-[[(2E,6E)-8-hydroxy-2,6-dimethylocta-2,6-dien-1-yl]oxy]-6-methylbenzoic acid (37°C, pH not specified in the publication); 0.00593 mM for Salicylhydroxamic acid (pH and temperature not specified in the publication)
Function: drug target (validated as a drug target against trypanosomes); physiological function (critical enzyme for the respiration of bloodstream forms of trypanosomes)
Localisation: membrane (bound to)
Names used: alternative oxidase; TAO

Sun, S.; Xu, X.; Liu, Q.; Gao, H. Mitochondrial alternative oxidase pathway protects photosynthetic apparatus against photodamage by alleviating photoinhibition in Malus hupehensis leaves under drought stress (2019), Acta Hortic., 1261, 115-121 .
Organisms: Malus hupehensis
Protein: Pamp. Rehd.
Function: physiological function (the AOX pathway plays an important role in photoprotection in Malus hupehensis leaves under drought stress)
Expression: up-regulated (drought increases the amount of leaf AOX protein)
Localisation: mitochondrion
Source tissue: leaf
Names used: alternative oxidase; AOX

Shiba, T.; Inaoka, D.; Takahashi, G.; Tsuge, C.; Kido, Y.; Young, L.; Ueda, S.; Balogun, E.; Nara, T.; Honma, T.; Tanaka, A.; Inoue, M.; Saimoto, H.; Harada, S.; Moore, A.; Kita, K. Insights into the ubiquinol/dioxygen binding and proton relay pathways of the alternative oxidase (2019), Biochim. Biophys. Acta Bioenerg., 1860, 375-382 .
Organisms: Trypanosoma brucei brucei
Protein: AOX (Q26710)
Natural substrates and products: 2 ubiquinol + O2 -> 2 ubiquinone + 2 H2O
Substrates and products: 2 ubiquinol-1 + O2 -> 2 ubiquinone-1 + 2 H2O
Metals and ions: Iron (diiron enzyme)
Inhibitors (-): ascofuranone (quasi-irreversible inhibitor); ferulenol (competitive inhibitor, binding is completely reversible)
Ki: 0.00000133 mM for ferulenol (pH 7.4, 25°C)
IC50: 0.000000288 mM for ascofuranone (pH 7.4, 25°C); 0.00000142 mM for ferulenol (pH 7.4, 25°C)
Names used: alternative oxidase; AOX

Young, L.; Rosell-Hidalgo, A.; Inaoka, D.K.; Xu, F.; Albury, M.; May, B.; Kita, K.; Moore, A.L. Kinetic and structural characterisation of the ubiquinol-binding site and oxygen reduction by the trypanosomal alternative oxidase (2020), Biochim. Biophys. Acta Bioenerg., 1861, 148247 .
Organisms: Trypanosoma brucei brucei
Protein: AOX (Q26710)
Natural substrates and products: 2 ubiquinol-1 + O2 -> 2 ubiquinone-1 + 2 H2O
Inhibitors (-): ascochlorin; ascofuranone; colletochlorin B; colletochlorin D; octyl-gallate; salicylic hydroxamic acid
IC50: 0.00000154 mM for colletochlorin D (pH 7.4, temperature not specified in the publication, mutant enzyme R96A); 0.0000023 mM for octyl-gallate (pH 7.4, temperature not specified in the publication, mutant enzyme R96K); 0.0000037 mM for salicylic hydroxamic acid (pH 7.4, temperature not specified in the publication, mutant enzyme D100E); 0.0000044 mM for salicylic hydroxamic acid (pH 7.4, temperature not specified in the publication, mutant enzyme D100A); 0.0000044 mM for salicylic hydroxamic acid (pH 7.4, temperature not specified in the publication, mutant enzyme R96K); 0.0000052 mM for octyl-gallate (pH 7.4, temperature not specified in the publication, mutant enzyme D100E); 0.0000061 mM for salicylic hydroxamic acid (pH 7.4, temperature not specified in the publication, wild-type enzyme); 0.000007 mM for ascofuranone (pH 7.4, temperature not specified in the publication, wild-type enzyme); 0.0000074 mM for ascochlorin (pH 7.4, temperature not specified in the publication, wild-type enzyme); 0.0000075 mM for colletochlorin B (pH 7.4, temperature not specified in the publication, wild-type enzyme); 0.000022 mM for salicylic hydroxamic acid (pH 7.4, temperature not specified in the publication, mutant enzyme R96A); 0.000033 mM for colletochlorin D (pH 7.4, temperature not specified in the publication, wild-type enzyme); 0.000036 mM for colletochlorin B (pH 7.4, temperature not specified in the publication, mutant enzyme L212A); 0.000038 mM for ascofuranone (pH 7.4, temperature not specified in the publication, mutant enzyme L212A); 0.000046 mM for octyl-gallate (pH 7.4, temperature not specified in the publication, mutant enzyme R96A); 0.000051 mM for ascofuranone (pH 7.4, temperature not specified in the publication, mutant enzyme D100A); 0.000051 mM for colletochlorin D (pH 7.4, temperature not specified in the publication, mutant enzyme R96K); 0.000058 mM for ascofuranone (pH 7.4, temperature not specified in the publication, mutant enzyme R96A); 0.000061 mM for colletochlorin D (pH 7.4, temperature not specified in the publication, mutant enzyme L212A); 0.000066 mM for colletochlorin B (pH 7.4, temperature not specified in the publication, mutant enzyme R96K); 0.000081 mM for colletochlorin D (pH 7.4, temperature not specified in the publication, mutant enzyme D100A); 0.000089 mM for ascofuranone (pH 7.4, temperature not specified in the publication, mutant enzyme D100E); 0.00009 mM for colletochlorin D (pH 7.4, temperature not specified in the publication, mutant enzyme D100E); 0.000129 mM for ascofuranone (pH 7.4, temperature not specified in the publication, mutant enzyme R96K); 0.000137 mM for colletochlorin B (pH 7.4, temperature not specified in the publication, mutant enzyme D100A); 0.000167 mM for ascochlorin (pH 7.4, temperature not specified in the publication, mutant enzyme R96A); 0.000203 mM for ascochlorin (pH 7.4, temperature not specified in the publication, mutant enzyme D100A); 0.000215 mM for ascochlorin (pH 7.4, temperature not specified in the publication, mutant enzyme L212A); 0.000221 mM for ascochlorin (pH 7.4, temperature not specified in the publication, mutant enzyme D100E); 0.00023 mM for octyl-gallate (pH 7.4, temperature not specified in the publication, wild-type enzyme); 0.000239 mM for colletochlorin B (pH 7.4, temperature not specified in the publication, mutant enzyme D100E); 0.000308 mM for octyl-gallate (pH 7.4, temperature not specified in the publication, mutant enzyme D100A); 0.000316 mM for ascochlorin (pH 7.4, temperature not specified in the publication, mutant enzyme R96K); 0.00047 mM for colletochlorin B (pH 7.4, temperature not specified in the publication, mutant enzyme R96A); 0.000862 mM for octyl-gallate (pH 7.4, temperature not specified in the publication, mutant enzyme L212A); 0.047 mM for salicylic hydroxamic acid (pH 7.4, temperature not specified in the publication, mutant enzyme L212A)
KM: 0.0488 mM for ubiquinol-1 (pH 7.4, temperature not specified in the publication, mutant enzyme R96A); 0.0613 mM for ubiquinol-1 (pH 7.4, temperature not specified in the publication, mutant enzyme R96K); 0.068 mM for ubiquinol-1 (pH 7.4, temperature not specified in the publication, mutant enzyme R118K); 0.0782 mM for ubiquinol-1 (pH 7.4, temperature not specified in the publication, mutant enzyme D100A); 0.0783 mM for ubiquinol-1 (pH 7.4, temperature not specified in the publication, mutant enzyme R118A); 0.113 mM for ubiquinol-1 (pH 7.4, temperature not specified in the publication, mutant enzyme T219A); 0.1217 mM for ubiquinol-1 (pH 7.4, temperature not specified in the publication, mutant enzyme D100E); 0.1463 mM for ubiquinol-1 (pH 7.4, temperature not specified in the publication, mutant enzyme L122A); 0.1697 mM for ubiquinol-1 (pH 7.4, temperature not specified in the publication, mutant enzyme T219S); 0.1703 mM for ubiquinol-1 (pH 7.4, temperature not specified in the publication, mutant enzyme L212A); 0.3374 mM for ubiquinol-1 (pH 7.4, temperature not specified in the publication, mutant enzyme E215A); 0.339 mM for ubiquinol-1 (pH 7.4, temperature not specified in the publication, wild-type enzyme); 0.3473 mM for ubiquinol-1 (pH 7.4, temperature not specified in the publication, mutant enzyme E215N); 0.4295 mM for ubiquinol-1 (pH 7.4, temperature not specified in the publication, mutant enzyme E215D); 5.5 mM for O2 (pH 7.4, temperature not specified in the publication, mutant enzyme E215D); 6.2 mM for O2 (pH 7.4, temperature not specified in the publication, mutant enzyme R96K); 8.1 mM for O2 (pH 7.4, temperature not specified in the publication, mutant enzyme R96A); 8.5 mM for O2 (pH 7.4, temperature not specified in the publication, mutant enzyme R118A); 12 mM for O2 (pH 7.4, temperature not specified in the publication, mutant enzyme E215N); 12.9 mM for O2 (pH 7.4, temperature not specified in the publication, mutant enzyme E215A); 13.4 mM for O2 (pH 7.4, temperature not specified in the publication, mutant enzyme T219A); 13.6 mM for O2 (pH 7.4, temperature not specified in the publication, wild-type enzyme); 14.7 mM for O2 (pH 7.4, temperature not specified in the publication, mutant enzyme L212A); 14.8 mM for O2 (pH 7.4, temperature not specified in the publication, mutant enzyme D100E); 15 mM for O2 (pH 7.4, temperature not specified in the publication, mutant enzyme R118K); 15.3 mM for O2 (pH 7.4, temperature not specified in the publication, mutant enzyme D100A); 16.8 mM for O2 (pH 7.4, temperature not specified in the publication, mutant enzyme L122A); 17.3 mM for O2 (pH 7.4, temperature not specified in the publication, mutant enzyme T219S)
kcat/KM: 1.62 mM-1 s-1 for ubiquinol-1 (pH 7.4, temperature not specified in the publication, mutant enzyme E215N); 1.74 mM-1 s-1 for ubiquinol-1 (pH 7.4, temperature not specified in the publication, mutant enzyme E215D); 10.3 mM-1 s-1 for ubiquinol-1 (pH 7.4, temperature not specified in the publication, mutant enzyme T219S); 25.2 mM-1 s-1 for ubiquinol-1 (pH 7.4, temperature not specified in the publication, mutant enzyme T219A); 26.7 mM-1 s-1 for ubiquinol-1 (pH 7.4, temperature not specified in the publication, mutant enzyme L122A); 27 mM-1 s-1 for ubiquinol-1 (pH 7.4, temperature not specified in the publication, mutant enzyme E215A); 29.4 mM-1 s-1 for ubiquinol-1 (pH 7.4, temperature not specified in the publication, mutant enzyme L212A); 40.8 mM-1 s-1 for ubiquinol-1 (pH 7.4, temperature not specified in the publication, mutant enzyme R118A); 46.6 mM-1 s-1 for ubiquinol-1 (pH 7.4, temperature not specified in the publication, mutant enzyme R118K); 104 mM-1 s-1 for ubiquinol-1 (pH 7.4, temperature not specified in the publication, mutant enzyme D100A); 116 mM-1 s-1 for ubiquinol-1 (pH 7.4, temperature not specified in the publication, mutant enzyme R96A); 117 mM-1 s-1 for ubiquinol-1 (pH 7.4, temperature not specified in the publication, mutant enzyme R96K); 162 mM-1 s-1 for ubiquinol-1 (pH 7.4, temperature not specified in the publication, mutant enzyme D100E); 918 mM-1 s-1 for ubiquinol-1 (pH 7.4, temperature not specified in the publication, wild-type enzyme)
Function: physiological function (the enzyme plays a central role in metabolism through facilitating the turnover of the TCA cycle whilst reducing ROS production)
Variants: D100A (kcat/Km-value of the mutant enzyme for ubiquinol-1 is 8.8fold lower than the kcat/Km-value of wild-type enzyme); D100E (kcat/Km-value of the mutant enzyme for ubiquinol-1 is 5.7fold lower than the kcat/Km-value of wild-type enzyme); E215A (kcat/Km-value of the mutant enzyme for ubiquinol-1 is 34fold lower than the kcat/Km-value of wild-type enzyme. No inhibition by ascochlorin, ascofuranone, colletochlorin B, colletochlorin D, octyl-gallate and salicylic hydroxamic acid); E215D (kcat/Km-value of the mutant enzyme for ubiquinol-1 is 528fold lower than the kcat/Km-value of wild-type enzyme. No inhibition by ascochlorin, ascofuranone, colletochlorin B, colletochlorin D, octyl-gallate and salicylic hydroxamic acid); E215N (kcat/Km-value of the mutant enzyme for ubiquinol-1 is 567fold lower than the kcat/Km-value of wild-type enzyme. No inhibition by ascochlorin, ascofuranone, colletochlorin B, colletochlorin D, octyl-gallate and salicylic hydroxamic acid); L122A (kcat/Km-value of the mutant enzyme for ubiquinol-1 is 34.3fold lower than the kcat/Km-value of wild-type enzyme. No inhibition by ascochlorin, ascofuranone, colletochlorin B, colletochlorin D, octyl-gallate and salicylic hydroxamic acid); L212A (kcat/Km-value of the mutant enzyme for ubiquinol-1 is 31.2fold lower than the kcat/Km-value of wild-type enzyme); R118A (kcat/Km-value of the mutant enzyme for ubiquinol-1 is 22.5fold lower than the kcat/Km-value of wild-type enzyme. No inhibition by ascochlorin, ascofuranone, colletochlorin B, colletochlorin D, octyl-gallate and salicylic hydroxamic acid); R118K (kcat/Km-value of the mutant enzyme for ubiquinol-1 is 19.6fold lower than the kcat/Km-value of wild-type enzyme. No inhibition by ascochlorin, ascofuranone, colletochlorin B, colletochlorin D, octyl-gallate and salicylic hydroxamic acid); R96A (kcat/Km-value of the mutant enzyme for ubiquinol-1 is 7.9fold lower than the kcat/Km-value of wild-type enzyme); R96K (kcat/Km-value of the mutant enzyme for ubiquinol-1 is 7.8fold lower than the kcat/Km-value of wild-type enzyme); T219A (kcat/Km-value of the mutant enzyme for ubiquinol-1 is 36.4fold lower than the kcat/Km-value of wild-type enzyme. No inhibition by ascochlorin, ascofuranone, colletochlorin B, colletochlorin D, octyl-gallate and salicylic hydroxamic acid); T219S (kcat/Km-value of the mutant enzyme for ubiquinol-1 is 89.1fold lower than the kcat/Km-value of wild-type enzyme. No inhibition by ascochlorin, ascofuranone, colletochlorin B, colletochlorin D, octyl-gallate and salicylic hydroxamic acid)
Molecular weight: 32000 Da (SDS-PAGE)
Names used: trypanosomal alternative oxidase